# (Glc)3 (GlcA)1 (Man)1 (P)1
KEGG glycan G06040

## Properties
* Mass: 922.7
* Composition: (Glc)3 (GlcA)1 (Man)1 (P)1

## Cross-references
* CCSD
* GlyTouCan: G37497CJ
* JCGGDB: JCGG-STR028853
